RHEA:77091: isochorismate + L-glutamate + ATP = isochorismoyl-L-glutamate + AMP + diphosphate + H(+)

Left side:
- isochorismate [isochorismate(2−)]: CHEBI:29780; formula C10H8O6, charge -2; SMILES C=C(O[C@H]1C=CC=C(C(=O)[O-])[C@@H]1O)C(=O)[O-]
- L-glutamate [L-glutamate(1−)]: CHEBI:29985; formula C5H8NO4, charge -1; SMILES [NH3+][C@@H](CCC(=O)[O-])C(=O)[O-]
- ATP [ATP(4−)]: CHEBI:30616; formula C10H12N5O13P3, charge -4; SMILES Nc1ncnc2c1ncn2[C@@H]1O[C@H](COP(=O)([O-])OP(=O)([O-])OP(=O)([O-])[O-])[C@@H](O)[C@H]1O
Right side:
- isochorismoyl-L-glutamate [isochorismoyl-L-glutamate(3−)]: CHEBI:195519; formula C15H14NO9, charge -3; SMILES C=C(O[C@H]1C=CC=C(C(=O)[O-])[C@@H]1O)C(=O)N[C@@H](CCC(=O)[O-])C(=O)[O-]
- AMP [adenosine 5'-monophosphate(2−)]: CHEBI:456215; formula C10H12N5O7P, charge -2; SMILES Nc1ncnc2c1ncn2[C@@H]1O[C@H](COP(=O)([O-])[O-])[C@@H](O)[C@H]1O
- diphosphate [diphosphate(3−)]: CHEBI:33019; formula HO7P2, charge -3; SMILES O=P([O-])([O-])OP(=O)([O-])O
- H(+) [hydron]: CHEBI:15378; formula H, charge 1; SMILES [H+]
Reaction SMILES (left to right): C=C(O[C@H]1C=CC=C(C(=O)[O-])[C@@H]1O)C(=O)[O-].[NH3+][C@@H](CCC(=O)[O-])C(=O)[O-].NC1=NC=NC2=C1N=CN2[C@@H]1O[C@H](COP(=O)([O-])OP(=O)([O-])OP(=O)([O-])[O-])[C@@H](O)[C@H]1O>>C=C(O[C@H]1C=CC=C(C(=O)[O-])[C@@H]1O)C(=O)N[C@@H](CCC(=O)[O-])C(=O)[O-].NC1=NC=NC2=C1N=CN2[C@@H]1O[C@H](COP(=O)([O-])[O-])[C@@H](O)[C@H]1O.O=P([O-])([O-])OP(=O)([O-])O.[H+]
Status: approved, chemically balanced.
Cross-references: MetaCyc RXN-22683

Literature: PMID:31760159
